Regulatory effect of traditional Chinese medicines on signaling pathways of process from chronic atrophic gastritis to gastric cancer
Regulatory effect of traditional Chinese medicines on signaling pathways of process from chronic atrophic gastritis to gastric cancer. Xinnan Liu, et al. Chin Herb Med. 2022 Jan;14(1):5-19. PMC9476726, F5

Interaction of key factors upstream and downstream in JAK/STAT signaling pathway.

Candidate Homo sapiens genes, from OCR of the figure and alias matching: EPO, EPOR, JAK2, TYK2, STAT2, MT-CO2, MTOR, GRB2
